Organism: Bos taurus
Type: enzyme
General function: Involved in protein binding

Associated metabolites
Zinc

Protein: TCF19 protein (gene TCF19, UniProt A4IFF7, BMDBP02376)